Organism: Canis lupus familiaris (Dog) (Canis familiaris)

Member: Prostaglandin E synthase, gene PTGES, UniProt A0SYQ0, EC 5.3.99.3, 1.11.1.-, 2.5.1.18
  prostaglandin H2 => prostaglandin E2 [RHEA:12893]
  2-glyceryl-prostaglandin H2 => 2-glyceryl-prostaglandin E2 [RHEA:53324]
  prostaglandin G2 => (15S)-15-hydroperoxy-prostaglandin E2 [RHEA:64364]
  1-chloro-2,4-dinitrobenzene + glutathione = 2,4-dinitrophenyl-S-glutathione + chloride + H(+) [RHEA:51220]
  (5S)-hydroperoxy-(6E,8Z,11Z,14Z)-eicosatetraenoate + 2 glutathione = (5S)-hydroxy-(6E,8Z,11Z,14Z)-eicosatetraenoate + glutathione disulfide + H2O [RHEA:48620]
  prostaglandin H3 => prostaglandin E3 [RHEA:50452]
  Cofactors: glutathione
  Location: Membrane; Multi-pass membrane protein. Cytoplasm, perinuclear region
  Evidence for the pathway: by similarity
Member: Prostaglandin G/H synthase 1, gene PTGS1, UniProt Q8HZR1, EC 1.14.99.1
  (5Z,8Z,11Z,14Z)-eicosatetraenoate + AH2 + 2 O2 => prostaglandin H2 + A + H2O [RHEA:23728]
  (5Z,8Z,11Z,14Z)-eicosatetraenoate + 2 O2 => prostaglandin G2 [RHEA:42596]
  prostaglandin G2 + AH2 => prostaglandin H2 + A + H2O [RHEA:42600]
  (9Z,12Z)-octadecadienoate + AH2 + O2 => (9R)-hydroxy-(10E,12Z)-octadecadienoate + A + H2O [RHEA:75447]
  (9Z,12Z)-octadecadienoate + AH2 + O2 => (9S)-hydroxy-(10E,12Z)-octadecadienoate + A + H2O [RHEA:75459]
  (9Z,12Z)-octadecadienoate + AH2 + O2 => (13S)-hydroxy-(9Z,11E)-octadecadienoate + A + H2O [RHEA:75451]
  (9Z,12Z)-octadecadienoate + AH2 + O2 => (13R)-hydroxy-(9Z,11E)-octadecadienoate + A + H2O [RHEA:75455]
  Cofactors: heme b
  Regulation: The cyclooxygenase activity is inhibited by nonsteroidal anti-inflammatory drugs (NSAIDs) including ibuprofen, flurbiprofen, ketoprofen, naproxen, flurbiprofen, anirolac, fenclofenac and diclofenac.
  Location: Microsome membrane; Peripheral membrane protein. Endoplasmic reticulum membrane; Peripheral membrane protein
  Function: Dual cyclooxygenase and peroxidase that plays an important role in the biosynthesis pathway of prostanoids, a class of C20 oxylipins mainly derived from arachidonate ((5Z,8Z,11Z,14Z)-eicosatetraenoate, AA, C20:4(n-6)), with a particular role in the inflammatory response. The cyclooxygenase activity oxygenates AA to the hydroperoxy endoperoxide prostaglandin G2 (PGG2), and the peroxidase activity reduces PGG2 to the hydroxy endoperoxide prostaglandin H2 (PGH2), the precursor of all 2-series prostaglandins and thromboxanes. This complex transformation is initiated by abstraction of hydrogen at carbon 13 (with S-stereochemistry), followed by insertion of molecular O2 to form the endoperoxide bridge between carbon 9 and 11 that defines prostaglandins. The insertion of a second molecule of O2 (bis-oxygenase activity) yields a hydroperoxy group in PGG2 that is then reduced to PGH2 by two electrons. Involved in the constitutive production of prostanoids in particular in the stomach and platelets. In gastric epithelial cells, it is a key step in the generation of prostaglandins, such as prostaglandin E2 (PGE2), which plays an important role in cytoprotection. In platelets, it is involved in the generation of thromboxane A2 (TXA2), which promotes platelet activation and aggregation, vasoconstriction and proliferation of vascular smooth muscle cells. Can also use linoleate (LA, (9Z,12Z)-octadecadienoate, C18:2(n-6)) as substrate and produce hydroxyoctadecadienoates (HODEs) in a regio- and stereospecific manner, being (9R)-HODE ((9R)-hydroxy-(10E,12Z)-octadecadienoate) and (13S)-HODE ((13S)-hydroxy-(9Z,11E)-octadecadienoate) its major products.
  Evidence for the pathway: by similarity

Pathway: prostaglandin biosynthesis (lipid metabolism) in Canis lupus familiaris (Dog) (Canis familiaris).
